Reaction: 2-Acyl-sn-glycero-3-phosphoethanolamine hexadec-9-enoyl [side 1] = 2-Acyl-sn-glycero-3-phosphoethanolamine hexadec-9-enoyl [side 2]
Mass and charge balanced. Transport between compartments.
Compounds:
- 2-Acyl-sn-glycero-3-phosphoethanolamine hexadec-9-enoyl (MNXM146495; seedM:cpd15340)

The same reaction in each source database:
- ModelSEED: 2-Acyl-sn-glycero-3-phosphoethanolamine hexadec-9-enoyl [outside] = 2-Acyl-sn-glycero-3-phosphoethanolamine hexadec-9-enoyl [inside]

Names: 2-Acyl-sn-glycero-3-phosphoethanolamine (n-C16:1) transporter via facilitated diffusion (periplasm); 2-Acyl-sn-glycero-3-phosphoethanolamine (n-C16:1) transporter via facilitated diffusion; 2AGPE161tipp

Source identifiers: ModelSEED rxn07943
MetaNetX MNXR135690
